# (3R)-3-hydroxytetradecanoyl-[acyl-carrier-protein] hydro-lyase
KEGG reaction R04568

Equation:
(3R)-3-Hydroxytetradecanoyl-[acyl-carrier protein] <=> trans-Tetradec-2-enoyl-[acp] + H2O

Compounds:
* H2O (C00001, H2O)
* (3R)-3-Hydroxytetradecanoyl-[acyl-carrier protein] (C04688, C14H27O2SR)
* trans-Tetradec-2-enoyl-[acp] (C05760, C14H25OSR)

Substrate-product pairs:
* (3R)-3-Hydroxytetradecanoyl-[acyl-carrier protein] / trans-Tetradec-2-enoyl-[acp] (RC01095)

Pathways:
* Fatty acid biosynthesis (map00061)
* Metabolic pathways (map01100)
* Fatty acid metabolism (map01212)

Modules:
* Fatty acid biosynthesis, elongation (M00083)

Enzymes:
* fatty-acid synthase system (EC 2.3.1.85)
* fatty-acyl-CoA synthase system (EC 2.3.1.86)
* 3-hydroxyacyl-[acyl-carrier-protein] dehydratase (EC 4.2.1.59)
* (EC 2.3.1.-)
* (EC 4.2.1.-)

Orthologs:
* fatty acid synthase, animal type (FASN, K00665): human FASN
* fatty acid synthase subunit beta, fungi type (FAS1, K00668): budding yeast FAS1
* 3-hydroxyacyl-[acyl-carrier protein] dehydratase / trans-2-decenoyl-[acyl-carrier protein] isomerase (fabA, K01716): E. coli fabA
* 3-hydroxyacyl-[acyl-carrier-protein] dehydratase (fabZ, K02372): Arabidopsis AT2G22230, AT5G10160; E. coli fabZ
* fatty acid synthase, bacteria type (fas, K11533)
* UDP-3-O-[3-hydroxymyristoyl] N-acetylglucosamine deacetylase / 3-hydroxyacyl-[acyl-carrier-protein] dehydratase (lpxC-fabZ, K16363)
* 3-hydroxyacyl-thioester dehydratase, animal type (HTD2, K22540): human HTD2
* 3-hydroxyacyl-thioester dehydratase, fungi type (HTD2, K22541): budding yeast HTD2

Cross-references:
* RHEA: 41895

References:
* Kastaniotis AJ et al. Mitochondrial fatty acid synthesis, fatty acids and mitochondrial physiology. Biochim Biophys Acta Mol Cell Biol Lipids 1862:39-48 (2017) PMID:27553474
